Organism: Arabidopsis thaliana
Source: ATRM (Arabidopsis Transcriptional Regulatory Map)

Activated targets (5):
- MYBL2 (AT1G71030), MYB-like 2: PMID 19136646, 19401413
- GL2 (AT1G79840), HD-ZIP IV family of homeobox-leucine zipper protein with lipid-binding START domain-containing protein: PMID 19136646, 19401413
- MES6 (AT2G23550), methyl esterase 6: PMID 19136646, 19401413
- ABE4 (AT2G23580), methyl esterase 4: PMID 19136646, 19401413
- TTG2 (AT2G37260), WRKY family transcription factor family protein: PMID 17766401, 18992236

Regulon: MYB5 regulon
Regulator gene: AT3G13540, myb domain protein 5
